N4bp2: innate immunity interactions
Curated in InnateDB. Organism: Mus musculus.

N4bp2 physically interacts with Stat3 (physical interaction; N4bp2 dna). chromatin immunoprecipitation assays, fibroblast, embryonic fibroblast cell line, PMID 18065416